A compound

## Properties
  Formula: C10H13N5O4
  Exact mass: 267.0968
  Mol weight: 267.24

## Pathways
  Bile secretion (map04976)

This compound is Zidovudine.
KEGG compound C07210
Also called: Azidothymidine; 3'-Azido-3'-deoxythymidine; AZT

## Comment
  Same as: D00413

## Cross-references
  CAS: 30516-87-1
  PubChem: 9419
  ChEBI: 10110
  PDB-CCD: AZZ[PDBj]
  J-GLOBAL: J20.566D
